Reaction: NADH (MNXM10) + beta-alanine (MNXM144) = 3 Aminopropanal (MNXM736083) + NAD(+) (MNXM8) + H2O (WATER)
Not balanced or not checked.
Compounds:
- NADH (MNXM10; chebi:57945), C21H27N7O14P2, charge -2, SMILES NC(=O)C1=CN([C@@H]2O[C@H](COP(=O)([O-])OP(=O)([O-])OC[C@H]3O[C@@H](N4C=NC5=C4N=CN=C5N)[C@H](O)[C@@H]3O)[C@@H](O)[C@H]2O)C=CC1
- beta-alanine (MNXM144; chebi:57966), C3H7NO2, charge 0, SMILES [NH3+]CCC(=O)[O-]
- 3 Aminopropanal (MNXM736083; biggM:aproa)
- NAD(+) (MNXM8; chebi:57540), C21H26N7O14P2, charge -1, SMILES NC(=O)C1=CC=C[N+]([C@@H]2O[C@H](COP(=O)([O-])OP(=O)([O-])OC[C@H]3O[C@@H](N4C=NC5=C4N=CN=C5N)[C@H](O)[C@@H]3O)[C@@H](O)[C@H]2O)=C1
- H2O (WATER; mnx:WATER), H2O, charge 0, SMILES [H]O[H]

The same reaction in each source database:
- BiGG: Beta-Alanine + 2 H+ + Nicotinamide adenine dinucleotide - reduced = H2O H2O + Nicotinamide adenine dinucleotide + 3 Aminopropanal C3H8NO

Names: Aldehyde dehydrogenase 3 aminopropanal NAD; aminobutyraldehyde dehydrogenase; aldehyde dehydrogenase (NAD(+)); aldehyde dehydrogenase [NAD(P)(+)]
EC numbers: 1.2.1; 1.2.1.19 (aminobutyraldehyde dehydrogenase); 1.2.1.3 (aldehyde dehydrogenase (NAD(+))); 1.2.1.5 (aldehyde dehydrogenase [NAD(P)(+)])
Source identifiers: BiGG ALDD22x
MetaNetX MNXR152951
